Organism: Orientia tsutsugamushi (strain Ikeda) (Rickettsia tsutsugamushi)

Sub-pathway: succinate from succinyl-CoA (ligase route)
Step 1 of 1: Succinate--CoA ligase [ADP-forming] subunit beta, gene sucC (OTT_1349), UniProt B3CTW0, EC 6.2.1.5
  succinyl-CoA + ADP + phosphate => succinate + ATP + CoA [RHEA:17661]
  succinyl-CoA + GDP + phosphate => GTP + succinate + CoA [RHEA:22120]
  Cofactors: Mg(2+)
  Evidence for the pathway: by sequence model

Pathway: tricarboxylic acid cycle (carbohydrate metabolism) in Orientia tsutsugamushi (strain Ikeda) (Rickettsia tsutsugamushi).
